Text mining of the figure suggests these Homo sapiens genes: NLRP3, TLR1, TLR3, TLR4, TLR5, TLR6, TLR8, TLR9, TLR2, TLR7, TLR10, IRF6

Caption: Postulated Adverse Outcome Pathway of TiO2 after ingestion and related to inflammation and carcinogenicity, adapted and extended from Braakhuis et al. []. Abbreviation: ROS, reactive oxygen species; PAMPs, Pathogen-Associated-Molecular-Patterns; LPS, Lipopolysaccharides; IBD, Inflammatory Bowel Disease; NLRP3, NOD-, LRR- and pyrin domain-containing protein 3, TLR, Toll-like receptor.
Paper: Possible Adverse Effects of Food Additive E171 (Titanium Dioxide) Related to Particle Specific Human Toxicity, Including the Immune System. Nicolaj S. Bischoff, et al. Int J Mol Sci. 2021 Jan;22(1):207. PMC7795714, F2
Pathway figure: Postulated Adverse Outcome Pathway of TiO2 after ingestion and related to inflammation and carcinogenicity, adapted and extended from Braakhuis et al
